Tgfbr1 (MGI:MGI:98728)
Organism: Mus musculus
Type: Gene Ontology causal activity model

Annotated activities:
- Tgfbr1 acts causally upstream of or within negative regulation of endothelial cell proliferation [genetic interaction: PMID 21832243]
- Tgfbr1 acts causally upstream of or within embryo development (results in development of palatal shelf) [mutant phenotype: PMID 14729481]
- Tgfbr1 acts causally upstream of or within neuron fate commitment (results in commitment to neuron) [mutant phenotype: PMID 15744664]
- Tgfbr1 acts causally upstream of or within blastocyst development [direct assay: PMID 9921650]
- Tgfbr1 acts causally upstream of or within transforming growth factor beta receptor signaling pathway (occurs in endothelial cell; occurs in lung) [mutant phenotype: PMID 21832243]
- Tgfbr1 acts causally upstream of or within parathyroid gland development (results in development of thyroid gland) [mutant phenotype: PMID 17078885]
- Tgfbr1 acts causally upstream of or within negative regulation of apoptotic process [mutant phenotype: PMID 16806156, PMID 17078885]
- Tgfbr1 acts causally upstream of or within primordial germ cell migration (occurs in gut; results in movement of primordial germ cell) [mutant phenotype: PMID 15993878]
- Tgfbr1 acts causally upstream of or within endothelial cell migration [mutant phenotype: PMID 11285230]
- Tgfbr1 acts causally upstream of or within embryo development [mutant phenotype: PMID 16344855]
- Tgfbr1 acts causally upstream of or within skeletal system development (results in development of rib) [genetic interaction: PMID 16845371]
- Tgfbr1 acts causally upstream of or within SMAD protein signal transduction (primary input Smad2) [sequence orthology: PMID 16806156]
- Tgfbr1 acts causally upstream of or within anterior/posterior pattern specification (occurs in vertebra) [genetic interaction: PMID 16845371]
- Tgfbr1 acts causally upstream of or within angiogenesis [mutant phenotype: PMID 11285230]
- Tgfbr1 acts causally upstream of or within post-embryonic development [mutant phenotype: PMID 16806156]
- Tgfbr1 acts causally upstream of or within collagen fibril organization (occurs in gut) [mutant phenotype: PMID 15993878]
- Tgfbr1 acts causally upstream of or within in utero embryonic development [mutant phenotype: PMID 14729481]
- Tgfbr1 acts causally upstream of or within lens development in camera-type eye [mutant phenotype: PMID 11641223]
- Tgfbr1 acts causally upstream of or within heart development (results in development of heart) [mutant phenotype: PMID 17078885]
- Tgfbr1 acts causally upstream of or within anterior/posterior pattern specification (occurs in rib) [genetic interaction: PMID 16845371]
- Tgfbr1 acts causally upstream of or within regulation of gene expression (occurs in embryo; input Tgif1) [mutant phenotype: PMID 16806156]
- Tgfbr1 acts causally upstream of or within male gonad development (results in development of primary sex cord) [mutant phenotype: PMID 23342175]
- Tgfbr1 acts causally upstream of or within regulation of gene expression (occurs in embryo; input Fgf8) [mutant phenotype: PMID 16806156]
- Tgfbr1 acts causally upstream of or within kidney development [genetic interaction: PMID 16845371]
- Tgfbr1 acts causally upstream of or within skeletal system morphogenesis [genetic interaction: PMID 16845371]
- Tgfbr1 acts causally upstream of or within regulation of gene expression (occurs in embryo; input Msx1) [mutant phenotype: PMID 16806156]
- Tgfbr1 acts causally upstream of or within positive regulation of filopodium assembly [mutant phenotype: PMID 16806156]
- Tgfbr1 acts causally upstream of or within artery morphogenesis [mutant phenotype: PMID 17078885]
- Tgfbr1 acts causally upstream of or within embryonic cranial skeleton morphogenesis [mutant phenotype: PMID 16806156]
- Tgfbr1 acts causally upstream of or within pharyngeal system development (results in development of pharynx) [mutant phenotype: PMID 17078885]
- Tgfbr1 acts causally upstream of or within transforming growth factor beta receptor signaling pathway [direct assay: PMID 15820682]
- Tgfbr1 acts causally upstream of or within thymus development (results in development of thymus primordium) [mutant phenotype: PMID 17078885]
- Tgfbr1 acts causally upstream of or within skeletal system development (results in development of vertebra) [genetic interaction: PMID 16845371]
- Tgfbr1 acts causally upstream of or within regulation of protein binding [mutant phenotype: PMID 16601693]
- Tgfbr1 acts causally upstream of or within roof of mouth development (results in development of primary palate) [mutant phenotype: PMID 16806156]
- Tgfbr1 acts causally upstream of or within roof of mouth development [genetic interaction: PMID 16845371]
- Tgfbr1 has protein binding; input Rasl11b [physical interaction: PMID 15239668]
- Tgfbr1 has protein binding [physical interaction: PMID 23868260]
- Tgfbr1 has protein binding; input Acvrl1 [physical interaction: PMID 14580334]
- Tgfbr1 has transforming growth factor beta binding; input Tgfb1 [physical interaction: PMID 17878231]
- Tgfbr1 has transforming growth factor beta receptor activity [genetic interaction: PMID 17878231]
Other statements:
- Tgfbr1 (located in caveola) [sequence orthology: PMID 17878231]
- Tgfbr1 (located in membrane raft) [sequence orthology: PMID 17878231]